SynGO synapse annotation of Mdm2
Organism: Rattus norvegicus
Type: Gene Ontology causal activity model
Rationale: Figure 1: Reduced Cdk5 activity via p35 knockout promoted PSD95 (DLG4) ubiquitination. Figure 2: Reduced Cdk5 activity via p35 knockout increased interaction and colocalization of Mdm2 with PSD95. In p35 knockout mice, the amount of Mdm2 obtained through PSD95 pulldown is increased as compared to wildtype. Confocal imaging of immunofluorescence labeling for Mdm2 and PSD95 showed increased co-localization in cultured hippocampal neurons upon treatment with roscovitine (Cdk5 inhibitor).. Experimental description: M&M: "Dissociated hippocampal cultures were prepared from E17-E18 rat brains as described previously (Zhang et al., 2008)." antibody: Mdm2 mouse monoclonal (Millipore)

Annotated activities:
1. activity of Mdm2 [PMID 21849563]
   occurs in: postsynaptic density [PMID 21849563]

Gene products: Mdm2